mirdametinib
Rattus norvegicus, Comparative Toxicogenomics Database, MeSH C506614

Mirdametinib results in decreased expression of mRNA:
- Cyp24a1, Egr1, Fos, Jun (PMID 21976371)

Mirdametinib results in increased expression of mRNA:
- Cyp24a1 (PMID 23872713)
- Cyp27b1 (PMID 21976371)

Mirdametinib results in decreased expression of protein:
- Alb (PMID 21976371)

Interactions in context:
- mirdametinib inhibits the reaction [polyphyllin I inhibits the reaction [Dietary Fats results in increased expression of ACACA protein]] (PMID 36120828)
- mirdametinib inhibits the reaction [polyphyllin I inhibits the reaction [Dietary Fats results in decreased expression of CPT1C protein]] (PMID 36120828)
- mirdametinib inhibits the reaction [FGF23 protein results in increased phosphorylation of MAPK1 protein] (PMID 23872713)
- mirdametinib inhibits the reaction [FGF23 protein results in increased phosphorylation of MAPK3 protein] (PMID 23872713)
- mirdametinib results in increased expression of and results in increased secretion of FGF23 protein (PMID 23872713)
- mirdametinib inhibits the reaction [polyphyllin I inhibits the reaction [Dietary Fats results in decreased expression of MAP2K1 protein]] (PMID 36120828)
- mirdametinib inhibits the reaction [polyphyllin I inhibits the reaction [Dietary Fats results in decreased expression of MAP2K2 protein]] (PMID 36120828)
- mirdametinib inhibits the reaction [polyphyllin I inhibits the reaction [Dietary Fats results in decreased expression of MAPK1 protein]] (PMID 36120828)
- mirdametinib inhibits the reaction [polyphyllin I inhibits the reaction [Dietary Fats results in decreased expression of MAPK3 protein]] (PMID 36120828)

Effects on cell and tissue processes:
- mirdametinib inhibits the reaction [polyphyllin I inhibits the reaction [Dietary Fats results in increased apoptotic process]], in Myocytes, Cardiac (PMID 36120828)
